A lipid-related gene of Mus musculus (LIPID MAPS Proteome Database).

EC Number: 4.1.3.4
Catalytic Activity: (S)-3-hydroxy-3-methylglutaryl-CoA = acetyl- CoA + acetoacetate. {ECO:0000255 PROSITE-ProRule:PRU10115}.
Function: Key enzyme in ketogenesis (ketone body formation). Terminal step in leucine catabolism. Ketone bodies (beta- hydroxybutyrate, acetoacetate and acetone) are essential as an alternative source of energy to glucose, as lipid precursors and as regulators of metabolism (By similarity). {ECO:0000250}.
Pathway: Metabolic intermediate metabolism; (S)-3-hydroxy-3- methylglutaryl-CoA degradation; acetoacetate from (S)-3-hydroxy-3- methylglutaryl-CoA: step 1/1.
Similarity: Belongs to the HMG-CoA lyase family. {ECO:0000305}.
Subcellular Location: Mitochondrion matrix {ECO:0000269 PubMed:7527399}. Peroxisome {ECO:0000269 PubMed:7527399}. Note=Unprocessed form is peroxisomal.
Subunit: Homodimer; disulfide-linked. Can also form homotetramers. {ECO:0000250}.
KEGG pathways: Peroxisome
GO function: carboxylic acid binding (IEA); fatty-acyl-CoA binding (IEA); hydroxymethylglutaryl-CoA lyase activity (ISS); magnesium ion binding (IEA); manganese ion binding (IEA); metal ion binding (ISS)
GO process: acyl-CoA metabolic process (IEA); ketone body biosynthetic process (ISS); liver development (IEA); mitochondrion organization (IMP); protein tetramerization (IEA); response to fatty acid (IEA); response to nutrient (IEA); response to starvation (IEA)
GO component: mitochondrial inner membrane (IDA); mitochondrion (IDA); peroxisome (IEA)
Domains: Aldolase-type TIM barrel; Hydroxymethylglutaryl-CoA lyase, active site; Pyruvate carboxyltransferase

This is Hmgcl, 3-hydroxy-3-methylglutaryl-Coenzyme A lyase (Mus musculus).